One subsystem of Kim2021 - Development of a Genome-Scale Metabolic Model and Phenome Analysis of the Probiotic Escherichia coli Strain Nissle 1917 (BioModels BIOMD0000001062), a genome-scale metabolic model of Escherichia coli: 9 reactions and 7 genes.
The model assigns no subsystems; reactions are grouped by the KEGG pathway of their KEGG reaction, so a group may be only a fragment of its pathway.

- ATP + 5-Phospho-alpha-D-ribose 1-diphosphate => 1-(5-Phosphoribosyl)-ATP + Diphosphate in the cytosol. ATP phosphoribosyltransferase (EC 2.4.2.17), encoded by hisG.
- H2O + 1-(5-Phosphoribosyl)-ATP => 1-(5-Phosphoribosyl)-AMP + H+ + Diphosphate in the cytosol. Phosphoribosyl-ATP pyrophosphatase (EC 3.6.1.31), encoded by hisI.
- H2O + 1-(5-Phosphoribosyl)-AMP => 1-(5-Phosphoribosyl)-5-[(5-phosphoribosylamino)methylideneamino]imidazole-4-carboxamide in the cytosol. Phosphoribosyl-AMP cyclohydrolase (EC 3.5.4.19), encoded by hisI.
- 1-(5-Phosphoribosyl)-5-[(5-phosphoribosylamino)methylideneamino]imidazole-4-carboxamide <=> 5-[(5-phospho-1-deoxyribulos-1-ylamino)methylideneamino]-1-(5-phosphoribosyl)imidazole-4-carboxamide in the cytosol. 1-(5-phosphoribosyl)-5-[(5-phosphoribosylamino)methylideneamino)imidazole-4-carboxamide isomerase (EC 5.3.1.16), encoded by hisA.
- L-Glutamine + 5-[(5-phospho-1-deoxyribulos-1-ylamino)methylideneamino]-1-(5-phosphoribosyl)imidazole-4-carboxamide => 5-Amino-1-(5-Phospho-D-ribosyl)imidazole-4-carboxamide + D-erythro-1-(Imidazol-4-yl)glycerol 3-phosphate + L-Glutamate + H+ in the cytosol. Imidazole-glycerol-3-phosphate synthase (EC 4.1.3.-, 2.4.2.-), encoded by hisH and hisF.
- D-erythro-1-(Imidazol-4-yl)glycerol 3-phosphate => 3-(Imidazol-4-yl)-2-oxopropyl phosphate + H2O in the cytosol. Imidazoleglycerol-phosphate dehydratase (EC 4.2.1.19), encoded by hisB.
- L-Glutamate + 3-(Imidazol-4-yl)-2-oxopropyl phosphate => L-Histidinol phosphate + 2-Oxoglutarate in the cytosol. Histidinol-phosphate transaminase (EC 2.6.1.9), encoded by hisC.
- H2O + L-Histidinol phosphate => L-Histidinol + Phosphate in the cytosol. Histidinol-phosphatase (EC 3.1.3.15), encoded by hisB.
- Urocanate + H2O => 4-Imidazolone-5-propanoate in the cytosol. Urocanase (EC 4.2.1.49), no gene assigned. Closed in the default model.

Genes: hisG, hisB, hisI, hisA, hisC, hisH, hisF

Subsystem: Histidine metabolism